Possible Homo sapiens genes, matched automatically to the figure's text: JAK2, SOCS1, MYD88, TIRAP

Caption: Summary of SOCS1 actions in T cells. (A) SOCS1 acts on multiple intracellular pathways, both by directly binding and blocking a target (JAK, NF-κB1) and as a substrate for the formation of an E3 ubiquitin ligase to target proteins for proteasomal degradation (FAK, TIRAP). (B) Simplified schematic of SOCS1 E3 ligase complex assembly with FAK (Focal adhesion kinase) accomplishing ubiquitination of signaling intermediates. AKT, Protein kinase B; Cul, Cullin; FAK, Focal adhesion kinase; IKK, inhibitor of nuclear factor kappa-B kinase; IRAK, Interleukin-1 receptor associated kinase; JAK, Janus kinase; MyD88, Myeloid differentiation primary response 88; NEMO, NF-kappa-B essential modulator; NFκB, nuclear factor kappa-light-chain enhancer of activated B cells; PI3K, Phosphoinositide 3 Kinase; Rbx, RING-box protein; RPS6K, Ribosomal protein s6 kinase; SOCS, suppressor of cytokine signaling; STAT, signal transducer and activator of transcription; TCR, T cell receptor; TIRAP, toll-interleukin 1 receptor (TIR) domain containing adaptor protein; TLR, Toll-like receptor; Ub, Ubiquitin.
Paper: One Gene, Many Facets: Multiple Immune Pathway Dysregulation in SOCS1 Haploinsufficiency. Julia Körholz, et al. Front Immunol. 2021;12:680334. PMC8375263, F1
Pathway figure: One Gene, Many Facets: Multiple Immune Pathway Dysregulation in SOCS1 Haploinsufficiency
